MNXR131580: 3alpha-hydroxysteroid 3-dehydrogenase (Si-specific)

Reaction: thio-NAD (MNXM1102098) + androsterone (MNXM730462) = thio-NADH (MNXM162778) + 5alpha-androstan-3,17-dione (MNXM730559)
Not balanced or not checked.
Compounds:
- thio-NAD (MNXM1102098; metacycM:CPD-19562), C21H26N7O13P2S, charge -1, SMILES NC(=S)C1=CC=C[N+]([C@@H]2O[C@H](COP(=O)([O-])OP(=O)([O-])OC[C@H]3O[C@@H](N4C=NC5=C4N=CN=C5N)[C@H](O)[C@@H]3O)[C@@H](O)[C@H]2O)=C1
- androsterone (MNXM730462; chebi:16032), C19H30O2, charge 0, SMILES C[C@]12CC[C@@H](O)C[C@@H]1CC[C@@H]1[C@@H]2CC[C@]2(C)C(=O)CC[C@@H]12
- thio-NADH (MNXM162778; sabiorkM:22887)
- 5alpha-androstan-3,17-dione (MNXM730559; chebi:15994), C19H28O2, charge 0, SMILES C[C@]12CCC(=O)C[C@@H]1CC[C@@H]1[C@@H]2CC[C@]2(C)C(=O)CC[C@@H]12
EC numbers: 1.1.1.50 (3alpha-hydroxysteroid 3-dehydrogenase (Si-specific))

The same reaction in each source database:
- SABIO-RK 12902: 5alpha-Androstane-3alpha-ol-17-one + thio-NAD+ = H+ + 5alpha-Androstane-3,17-dione + thio-NADH
